Relations of Homo sapiens ARHGEF26-AS1 in Comparative Toxicogenomics Database, through Pathway Commons

ARHGEF26-AS1 is affected by S-(1,2-dichlorovinyl)-L-cysteine [PMID 35811015]; aflatoxin B1 [PMID 30157460]; bisphenol A [PMID 31715268]; cisplatin [PMID 27392435]; fipronil [PMID 28991164]; lipopolysaccharide [PMID 35811015]; silicon dioxide [PMID 23806026].